Mitophagy in mitochondrial quality control
Autophagy and mitophagy in cellular damage control. Jianhua Zhang. Redox Biol. 2013;1(1):19-23. PMC3740586, F4

Mitophagy in mitochondrial quality control. (1) Reactive oxygen species (ROS) and reactive nitrogen species (RNS) can target the mitochondrion and induce damage to proteins, DNA and lipids. (2) ROS and RNS may also be part of the signaling mechanism for autophagy and mitophagy regulation. (3) Furthermore, ROS and RNS may lead to modification of the glycolytic pathway, and perturbation of the cellular redox status. (4) Mitochondrial damage results in a decrease in mitochondrial membrane potential or an increase in mitochondrial fission, and both have been shown to signal mitophagy. Elongated mitochondria or increase of mitochondrial fusion have been shown to protect mitochondria from mitophagy. (5) Mitochondrial PINK1 is unstable due to presenilin-associated rhomboid-like (PARL) protease activities. A decrease of mitochondrial membrane potential will inhibit PINK1 degradation by PARL. Stabilized PINK1 recruits Parkin to mitochondria, where Parkin has been shown to be able to ubiquitinate Mitofusin (Mfn1/2), VDAC, and TOM proteins, and lead to enhanced mitophagy. (6) Clearance of damaged mitochondria by mitophagy may facilitate mitochondrial biogenesis and enhance cell survival. (7) Activation of autophagy and mitophagy by rapamycin and other newly developed small chemical compounds have been investigated for their potential to enhance cell survival in response to ROS/RNS induced damage. Autophagy and mitophagy can be inhibited by (8) 3-methyladenine (3-MA) or Wortmannin that are PI3K inhibitors; by (9) bafilomycin and chloroquine that alter vacuolar and lysosomal pH, prevent autophagosomal–lysosomal fusion; or by E64 and pepstatin A that inhibit lysosomal protease activities. Inhibition of autophagy usually leads to enhanced cell death but in some circumstances autophagy can contribute to cytotoxicity. Identification and testing compounds that modulate autophagy and mitophagy is needed for treatment of a variety of diseases in which oxidative protein modification accumulates in the cell.
